SBML model, repository biomodels-net/path2models: Huntington's disease

Organism: Homo sapiens
Annotated as: KEGG hsa05016

Model of “Huntington's disease” in “Homo sapiens (human)”
Huntington disease (HD) is an autosomal-dominant neurodegenerative disorder that primarily affects medium spiny striatal neurons (MSN). The symptoms are choreiform, involuntary movements, personality changes and dementia. HD is caused by a CAG repeat expansion in the IT15gene, which results in a long stretch of polyglutamine close to the amino-terminus of the HD protein huntingtin (Htt). Mutant Htt (mHtt) has effects both in the cytoplasm and in the nucleus. In the cytoplasm, full-length mHtt can interfere with BDNF vesicular transport on microtubules. This mutant protein also may lead to abnormal endocytosis and secretion in neurons, because normal Htt form a complex with the proteins Hip1, clathrin and AP2 that are involved in endocytosis. In addition, mHtt affects Ca2+ signaling by sensitizing InsP3R1 to activation by InsP3, stimulating NMDAR activity, and destabilizing mitochondrial Ca2+ handling. The mHtt translocates to the nucleus, where it forms intranuclear inclusions. Nuclear toxicity is believed to be caused by interference with gene transcription, leading to loss of transcription of neuroprotective molecules such as BDNF. While mHtt binds to p53 and upregulates levels of nuclear p53 as well as p53 transcriptional activity. Augmented p53 mediates mitochondrial dysfunction.
Original Entry
KGML comment: “Creation date: May 20, 2011 16:58:38 +0900 (GMT+09:00)”
KGML version was: 0.71

Compartments: Huntington's disease (size 1)

Species
- NDUF: symbol qual_NDUF; KEGG hsa:126328; KEGG hsa:374291; KEGG hsa:4694; KEGG hsa:4695; KEGG hsa:4696; KEGG hsa:4697; KEGG hsa:4698; KEGG hsa:4700. Original Kegg Entry Description for “NDUFA11, B14.7, CI-B14.7, FLJ76501”: NADH dehydrogenase (ubiquinone) 1 alpha subcomplex, 11, 14.7kDa (EC:1.6.5.3) Description for “NDUFS7, CI-20, CI-20KD, FLJ45860, FLJ46880, MGC120002, MY017, PSST”: NADH dehydrogenase (ubiquinone) Fe-S protein 7, 20kDa (NADH-coenzyme Q reductase) (EC:1.6.5.3 1.6.99.3) Description for “NDUFA1, CI-MWFE, MWFE, ZNF183”: NADH dehydrogenase (ubiquinone) 1 alpha subcomplex, 1, 7.5kDa (EC:1.6.99.3) Description for “NDUFA2, B8, CD14, CIB8”: NADH dehydrogenase (ubiquinone) 1 alpha subcomplex, 2, 8kDa Description for “NDUFA3, B9, CI-
- SDH: symbol qual_SDH; KEGG hsa:6389; KEGG hsa:6390; KEGG hsa:6391; KEGG hsa:6392; GeneID 6389; GeneID 6390; GeneID 6391; GeneID 6392. Original Kegg Entry Description for “SDHA, CMD1GG, FP, PGL5, SDH1, SDH2, SDHF”: succinate dehydrogenase complex, subunit A, flavoprotein (Fp) Description for “SDHB, FLJ92337, IP, PGL4, SDH, SDH1, SDH2, SDHIP”: succinate dehydrogenase complex, subunit B, iron sulfur (Ip) Description for “SDHC, CYB560, CYBL, PGL3, QPS1, SDH3”: succinate dehydrogenase complex, subunit C, integral membrane protein, 15kDa Description for “SDHD, CBT1, PGL, PGL1, SDH4”: succinate dehydrogenase complex, subunit D, integral membrane protein
- UQCRC2: symbol qual_UQCRC2; KEGG hsa:10975; KEGG hsa:1537; KEGG hsa:27089; KEGG hsa:29796; KEGG hsa:440567; KEGG hsa:4519; KEGG hsa:7381; KEGG hsa:7384. Original Kegg Entry Description for “UQCR11, 0710008D09Rik, QCR10, UQCR”: ubiquinol-cytochrome c reductase, complex III subunit XI Description for “CYC1, UQCR4”: cytochrome c-1 Description for “UQCRQ, QCR8, QP-C, QPC, UQCR7”: ubiquinol-cytochrome c reductase, complex III subunit VII, 9.5kDa (EC:1.10.2.2) Description for “UQCR10, HSPC051, HSPC151, QCR9, UCCR7.2, UCRC”: ubiquinol-cytochrome c reductase, complex III subunit X Description for “UQCRHL”: ubiquinol-cytochrome c reductase hinge protein-like Description for “CYTB, MTCYB, MT-CYB”: cytochrome b Description for “UQCRB, FLJ92016, FLJ97033,
- COX: symbol qual_COX; KEGG hsa:125965; KEGG hsa:1327; KEGG hsa:1329; KEGG hsa:1337; KEGG hsa:1339; KEGG hsa:1340; KEGG hsa:1345; KEGG hsa:1346. Original Kegg Entry Description for “COX6B2, COXVIB2, CT59, FLJ46422, MGC119094”: cytochrome c oxidase subunit VIb polypeptide 2 (testis) Description for “COX4I1, COX4, COX4-1, COXIV, FLJ23483, MGC72016”: cytochrome c oxidase subunit IV isoform 1 (EC:1.9.3.1) Description for “COX5B, COXVB”: cytochrome c oxidase subunit Vb (EC:1.9.3.1) Description for “COX6A1, COX6A, COX6AL, MGC104500”: cytochrome c oxidase subunit VIa polypeptide 1 (EC:1.9.3.1) Description for “COX6A2, COX6AH, COXVIAH”: cytochrome c oxidase subunit VIa polypeptide 2 (EC:1.9.3.1) Description for “COX6B1, COX6B, COXG, COXVIb1”:
- ATP: symbol qual_ATP; KEGG hsa:10476; KEGG hsa:4508; KEGG hsa:4509; KEGG hsa:498; KEGG hsa:506; KEGG hsa:509; KEGG hsa:513; KEGG hsa:514. Original Kegg Entry Description for “ATP5H, ATPQ”: ATP synthase, H+ transporting, mitochondrial Fo complex, subunit d (EC:3.6.1.14) Description for “ATP6, ATPase6, MTATP6, MT-ATP6, RP”: ATP synthase F0 subunit 6 Description for “ATP8, ATPase8, MTATP8, MT-ATP8”: ATP synthase F0 subunit 8 Description for “ATP5A1, ATP5A, ATP5AL2, ATPM, MOM2, OMR, ORM, hATP1”: ATP synthase, H+ transporting, mitochondrial F1 complex, alpha subunit 1, cardiac muscle Description for “ATP5B, ATPMB, ATPSB, MGC5231”: ATP synthase, H+ transporting, mitochondrial F1 complex, beta polypeptide (EC:3.6.3.14) Description for
- HTT: symbol qual_HTT; KEGG hsa:3064; GeneID 3064; OMIM:613004; Ensembl ENSG00000197386; UniProt P42858 HTT; hgnc HGNC:4851. Original Kegg Entry Description for “HTT, HD, IT15”: huntingtin
- REST: symbol qual_REST; KEGG hsa:5978; GeneID 5978; OMIM:600571; Ensembl ENSG00000084093; UniProt Q13127 REST; hgnc HGNC:9966. Original Kegg Entry Description for “REST, NRSF, XBR”: RE1-silencing transcription factor
- RCOR1: symbol qual_RCOR1; KEGG hsa:23186; GeneID 23186; OMIM:607675; Ensembl ENSG00000089902; UniProt Q9UKL0 RCOR1; hgnc HGNC:17441. Original Kegg Entry Description for “RCOR1, COREST, KIAA0071, RCOR”: REST corepressor 1
- SIN3A: symbol qual_SIN3A; KEGG hsa:25942; GeneID 25942; OMIM:607776; Ensembl ENSG00000169375; UniProt Q96ST3 SIN3A; hgnc HGNC:19353. Original Kegg Entry Description for “SIN3A, DKFZp434K2235, FLJ90319, KIAA0700”: SIN3 homolog A, transcription regulator (yeast)
- HDAC: symbol qual_HDAC; KEGG hsa:3065; KEGG hsa:3066; GeneID 3065; GeneID 3066; OMIM:601241; OMIM:605164; Ensembl ENSG00000116478; Ensembl ENSG00000196591. Original Kegg Entry Description for “HDAC1, DKFZp686H12203, GON-10, HD1, RPD3, RPD3L1”: histone deacetylase 1 Description for “HDAC2, HD2, RPD3, YAF1”: histone deacetylase 2 (EC:3.5.1.98)
- BDNF: symbol qual_BDNF; KEGG hsa:627; GeneID 627; OMIM:113505; Ensembl ENSG00000176697; UniProt P23560 BDNF; hgnc HGNC:1033. Original Kegg Entry Description for “BDNF, MGC34632”: brain-derived neurotrophic factor
- HAP1: symbol qual_HAP1; KEGG hsa:9001; GeneID 9001; OMIM:600947; Ensembl ENSG00000173805; UniProt P54257 HAP1; hgnc HGNC:4812. Original Kegg Entry Description for “HAP1, HAP2, HIP5, HLP, hHLP1”: huntingtin-associated protein 1
- EP300: symbol qual_EP300; KEGG hsa:1387; KEGG hsa:2033; GeneID 1387; GeneID 2033; OMIM:600140; OMIM:602700; Ensembl ENSG00000005339; Ensembl ENSG00000100393. Original Kegg Entry Description for “CREBBP, CBP, KAT3A, RSTS”: CREB binding protein (EC:2.3.1.48) Description for “EP300, KAT3B, RSTS2, p300”: E1A binding protein p300
- POLR2: symbol qual_POLR2; KEGG hsa:246721; KEGG hsa:5430; KEGG hsa:5431; KEGG hsa:5432; KEGG hsa:5433; KEGG hsa:5434; KEGG hsa:5435; KEGG hsa:5436. Original Kegg Entry Description for “POLR2J2, HRPB11B, MGC105050, MGC54043, RPB11b1”: polymerase (RNA) II (DNA directed) polypeptide J2 Description for “POLR2A, MGC75453, POLR2, POLRA, RPB1, RPBh1, RPO2, RPOL2, RpIILS, hRPB220, hsRPB1”: polymerase (RNA) II (DNA directed) polypeptide A, 220kDa (EC:2.7.7.6 2.7.7.48) Description for “POLR2B, POL2RB, RPB2, hRPB140, hsRPB2”: polymerase (RNA) II (DNA directed) polypeptide B, 140kDa (EC:2.7.7.6) Description for “POLR2C, RPB3, RPB31, hRPB33, hsRPB3”: polymerase (RNA) II (DNA directed) polypeptide C, 33kDa (EC:2.7.7.6) Description for “POLR2D, HSRBP4,
- GRIN: symbol qual_GRIN; KEGG hsa:2902; KEGG hsa:2904; GeneID 2902; GeneID 2904; OMIM:138249; OMIM:138252; Ensembl ENSG00000176884; Ensembl ENSG00000150086. Original Kegg Entry Description for “GRIN1, MRD8, NMDA1, NMDAR1, NR1”: glutamate receptor, ionotropic, N-methyl D-aspartate 1 Description for “GRIN2B, MGC142178, MGC142180, MRD6, NMDAR2B, NR2B, hNR3”: glutamate receptor, ionotropic, N-methyl D-aspartate 2B
- DLG4: symbol qual_DLG4; KEGG hsa:1742; GeneID 1742; OMIM:602887; Ensembl ENSG00000132535; UniProt P78352 DLG4; hgnc HGNC:2903. Original Kegg Entry Description for “DLG4, FLJ97752, FLJ98574, PSD95, SAP-90, SAP90”: discs, large homolog 4 (Drosophila)
- GNAQ: symbol qual_GNAQ; KEGG hsa:2776; GeneID 2776; OMIM:600998; Ensembl ENSG00000156052; UniProt P50148 GNAQ; hgnc HGNC:4390. Original Kegg Entry Description for “GNAQ, G-ALPHA-q, GAQ”: guanine nucleotide binding protein (G protein), q polypeptide
- GRM: symbol qual_GRM; KEGG hsa:2911; KEGG hsa:2915; GeneID 2911; GeneID 2915; OMIM:604473; OMIM:604102; Ensembl ENSG00000152822; Ensembl ENSG00000168959. Original Kegg Entry Description for “GRM1, GPRC1A, GRM1A, MGLUR1, MGLUR1A, mGlu1”: glutamate receptor, metabotropic 1 Description for “GRM5, GPRC1E, MGLUR5, mGlu5”: glutamate receptor, metabotropic 5
- PLCB: symbol qual_PLCB; KEGG hsa:23236; KEGG hsa:5330; KEGG hsa:5331; KEGG hsa:5332; GeneID 23236; GeneID 5330; GeneID 5331; GeneID 5332. Original Kegg Entry Description for “PLCB1, EIEE12, FLJ45792, PI-PLC, PLC-154, PLC-I, PLC154, PLCB1A, PLCB1B”: phospholipase C, beta 1 (phosphoinositide-specific) (EC:3.1.4.11) Description for “PLCB2, FLJ38135”: phospholipase C, beta 2 (EC:3.1.4.11) Description for “PLCB3, FLJ37084”: phospholipase C, beta 3 (phosphatidylinositol-specific) (EC:3.1.4.11) Description for “PLCB4, FLJ16169, PI-PLC”: phospholipase C, beta 4 (EC:3.1.4.11)
- ITPR1: symbol qual_ITPR1; KEGG hsa:3708; GeneID 3708; OMIM:147265; Ensembl ENSG00000150995; UniProt Q14643 ITPR1; UniProt B4DER3; UniProt Q59H91; UniProt B4DGH1. Original Kegg Entry Description for “ITPR1, DKFZp313E1334, DKFZp313N1434, INSP3R1, IP3R, IP3R1, SCA15, SCA16”: inositol 1,4,5-trisphosphate receptor, type 1
- Glutamate: symbol qual_Glutamate; KEGG C00025; CHEBI:16015. Original Kegg Entry Glutamate All given names: L-Glutamate L-Glutamic acid L-Glutaminic acid Glutamate Formula: C5H9NO4
- Ins(1,4,5)P3: symbol qual_Ins145P3; KEGG C01245; CHEBI:16595. Original Kegg Entry Ins(1,4,5)P3 All given names: D-myo-Inositol 1,4,5-trisphosphate 1D-myo-Inositol 1,4,5-trisphosphate Inositol 1,4,5-trisphosphate Ins(1,4,5)P3 Formula: C6H15O15P3
- Ca2+: symbol qual_Ca2; KEGG C00076; CHEBI:29108. Original Kegg Entry Calcium ion All given names: Calcium cation Ca2+ Calcium(2+) Calcium ion Formula: Ca
- SLC25A31: symbol qual_SLC25A31; KEGG hsa:291; KEGG hsa:292; KEGG hsa:293; KEGG hsa:5481; KEGG hsa:7416; KEGG hsa:7417; KEGG hsa:7419; KEGG hsa:83447. Original Kegg Entry Description for “SLC25A4, AAC1, ANT, ANT1, PEO2, PEO3, T1”: solute carrier family 25 (mitochondrial carrier; adenine nucleotide translocator), member 4 Description for “SLC25A5, 2F1, AAC2, ANT2, T2, T3”: solute carrier family 25 (mitochondrial carrier; adenine nucleotide translocator), member 5 Description for “SLC25A6, AAC3, ANT3, ANT3Y, MGC17525”: solute carrier family 25 (mitochondrial carrier; adenine nucleotide translocator), member 6 Description for “PPID, CYP-40, CYPD, MGC33096”: peptidylprolyl isomerase D (EC:5.2.1.8) Description for “VDAC1, MGC111064, PORIN, VDAC-1
- CYCS: symbol qual_CYCS; KEGG hsa:54205; GeneID 54205; OMIM:123970; Ensembl ENSG00000172115; UniProt P99999 CYCS; hgnc HGNC:19986. Original Kegg Entry Description for “CYCS, CYC, HCS, THC4”: cytochrome c, somatic
- TAF4: symbol qual_TAF4; KEGG hsa:6874; KEGG hsa:6875; GeneID 6874; GeneID 6875; OMIM:601796; OMIM:601689; Ensembl ENSG00000130699; Ensembl ENSG00000141384. Original Kegg Entry Description for “TAF4, FLJ41943, TAF2C, TAF2C1, TAF4A, TAFII130, TAFII135”: TAF4 RNA polymerase II, TATA box binding protein (TBP)-associated factor, 135kDa Description for “TAF4B, TAF2C2, TAFII105”: TAF4b RNA polymerase II, TATA box binding protein (TBP)-associated factor, 105kDa
- TFAM: symbol qual_TFAM; KEGG hsa:7019; GeneID 7019; OMIM:600438; Ensembl ENSG00000108064; UniProt Q00059 TFAM; UniProt E5KSU5; hgnc HGNC:11741. Original Kegg Entry Description for “TFAM, MtTF1, TCF6, TCF6L1, TCF6L2, TCF6L3, mtTFA”: transcription factor A, mitochondrial
- NRF1: symbol qual_NRF1; KEGG hsa:4899; GeneID 4899; OMIM:600879; Ensembl ENSG00000106459; UniProt Q16656 NRF1; UniProt Q96AN2 NRF1; hgnc HGNC:7996. Original Kegg Entry Description for “NRF1, ALPHA-PAL”: nuclear respiratory factor 1
- SOD2: symbol qual_SOD2; KEGG hsa:6648; GeneID 6648; OMIM:147460; Ensembl ENSG00000112096; UniProt P04179 SOD2; UniProt B4DL20 SOD2; hgnc HGNC:11180; EC 1.15.1.1. Original Kegg Entry Description for “SOD2, IPOB, MNSOD, MVCD6”: superoxide dismutase 2, mitochondrial (EC:1.15.1.1)
- GPX1: symbol qual_GPX1; KEGG hsa:2876; GeneID 2876; OMIM:138320; Ensembl ENSG00000233276; UniProt P07203 GPX1; hgnc HGNC:4553; EC 1.11.1.9. Original Kegg Entry Description for “GPX1, GPXD, GSHPX1, MGC14399, MGC88245”: glutathione peroxidase 1 (EC:1.11.1.9)
- UCP1: symbol qual_UCP1; KEGG hsa:7350; GeneID 7350; OMIM:113730; Ensembl ENSG00000109424; UniProt P25874 UCP1; hgnc HGNC:12517. Original Kegg Entry Description for “UCP1, SLC25A7, UCP”: uncoupling protein 1 (mitochondrial, proton carrier)
- SOD1: symbol qual_SOD1; KEGG hsa:6647; GeneID 6647; OMIM:147450; Ensembl ENSG00000142168; UniProt P00441 SOD1; hgnc HGNC:11179; EC 1.15.1.1. Original Kegg Entry Description for “SOD1, ALS, ALS1, IPOA, SOD, hSod1, homodimer”: superoxide dismutase 1, soluble
- TBP: symbol qual_TBP; KEGG hsa:387332; KEGG hsa:6908; KEGG hsa:9519; GeneID 387332; GeneID 6908; GeneID 9519; OMIM:608964; OMIM:600075. Original Kegg Entry Description for “TBPL2, TBP2, TRF3”: TATA box binding protein like 2 Description for “TBP, GTF2D, GTF2D1, HDL4, MGC117320, MGC126054, MGC126055, SCA17, TFIID”: TATA box binding protein Description for “TBPL1, MGC:8389, MGC:9620, STUD, TLF, TLP, TRF2”: TBP-like 1
- TP53: symbol qual_TP53; KEGG hsa:7157; GeneID 7157; OMIM:191170; Ensembl ENSG00000141510; UniProt P04637 TP53; UniProt Q53GA5; hgnc HGNC:11998. Original Kegg Entry Description for “TP53, FLJ92943, LFS1, P53, TRP53”: tumor protein p53
- CLT: symbol qual_CLT; KEGG hsa:1211; KEGG hsa:1212; KEGG hsa:1213; KEGG hsa:8218; GeneID 1211; GeneID 1212; GeneID 1213; GeneID 8218. Original Kegg Entry Description for “CLTA, LCA”: clathrin, light chain A Description for “CLTB, LCB”: clathrin, light chain B Description for “CLTC, CHC, CHC17, CLH-17, CLTCL2, Hc, KIAA0034”: clathrin, heavy chain (Hc) Description for “CLTCL1, CHC22, CLH22, CLTCL, CLTD, FLJ36032”: clathrin, heavy chain-like 1
- AP2: symbol qual_AP2; KEGG hsa:1173; KEGG hsa:1175; KEGG hsa:160; KEGG hsa:161; KEGG hsa:163; GeneID 1173; GeneID 1175; GeneID 160. Original Kegg Entry Description for “AP2M1, AP50, CLAPM1, mu2”: adaptor-related protein complex 2, mu 1 subunit Description for “AP2S1, AP17, AP17-DELTA, CLAPS2”: adaptor-related protein complex 2, sigma 1 subunit Description for “AP2A1, ADTAA, AP2-ALPHA, CLAPA1”: adaptor-related protein complex 2, alpha 1 subunit Description for “AP2A2, ADTAB, CLAPA2, FLJ37177, HIP-9, HIP9, HYPJ”: adaptor-related protein complex 2, alpha 2 subunit Description for “AP2B1, ADTB2, AP105B, AP2-BETA, CLAPB1, DKFZp781K0743”: adaptor-related protein complex 2, beta 1 subunit
- HIP1: symbol qual_HIP1; KEGG hsa:3092; GeneID 3092; OMIM:601767; Ensembl ENSG00000127946; UniProt O00291 HIP1; UniProt B4E3I7 HIP1; UniProt E7ES17 HIP1; hgnc HGNC:4913. Original Kegg Entry Description for “HIP1, ILWEQ, MGC126506”: huntingtin interacting protein 1
- IFT57: symbol qual_IFT57; KEGG hsa:55081; GeneID 55081; OMIM:606621; Ensembl ENSG00000114446; UniProt Q9NWB7 IFT57; hgnc HGNC:17367. Original Kegg Entry Description for “IFT57, ESRRBL1, FLJ10147, HIPPI, MHS4R2”: intraflagellar transport 57 homolog (Chlamydomonas)
- CASP8: symbol qual_CASP8; KEGG hsa:841; GeneID 841; OMIM:601763; Ensembl ENSG00000064012; UniProt Q14790 CASP8; hgnc HGNC:1509; EC 3.4.22.61. Original Kegg Entry Description for “CASP8, ALPS2B, CAP4, Casp-8, FLICE, FLJ17672, MACH, MCH5, MGC78473”: caspase 8, apoptosis-related cysteine peptidase
- CASP3: symbol qual_CASP3; KEGG hsa:836; GeneID 836; OMIM:600636; Ensembl ENSG00000164305; UniProt P42574 CASP3; hgnc HGNC:1504; EC 3.4.22.56. Original Kegg Entry Description for “CASP3, CPP32, CPP32B, SCA-1”: caspase 3, apoptosis-related cysteine peptidase
- DCTN: symbol qual_DCTN; KEGG hsa:10540; KEGG hsa:1639; KEGG hsa:51164; GeneID 10540; GeneID 1639; GeneID 51164; OMIM:607376; OMIM:601143. Original Kegg Entry Description for “DCTN2, DCTN50, DYNAMITIN, RBP50”: dynactin 2 (p50) Description for “DCTN1, DAP-150, DP-150, P135”: dynactin 1 Description for “DCTN4”: dynactin 4 (p62)
- DNA: symbol qual_DNA; KEGG hsa:10126; KEGG hsa:146754; KEGG hsa:25981; KEGG hsa:27019; KEGG hsa:55567; KEGG hsa:64446; KEGG hsa:7802; KEGG hsa:83544. Original Kegg Entry Description for “DNAL4, PIG27”: dynein, axonemal, light chain 4 Description for “DNAH2, DNAHC2, DNHD3, FLJ46675, KIAA1503”: dynein, axonemal, heavy chain 2 Description for “DNAH1, DNAHC1, HDHC7, HL-11, HL11, XLHSRF-1”: dynein, axonemal, heavy chain 1 Description for “DNAI1, CILD1, ICS, ICS1, MGC26204, PCD”: dynein, axonemal, intermediate chain 1 Description for “DNAH3, DKFZp434N074, DLP3, DNAHC3B, FLJ31947, FLJ43919, FLJ43964, Hsadhc3”: dynein, axonemal, heavy chain 3 Description for “DNAI2, CILD9”: dynein, axonemal, intermediate chain 2 Description for “DNALI1, P28, dJ423B
- TGM2: symbol qual_TGM2; KEGG hsa:7052; GeneID 7052; OMIM:190196; Ensembl ENSG00000198959; UniProt P21980 TGM2; hgnc HGNC:11778; EC 2.3.2.13. Original Kegg Entry Description for “TGM2, G-ALPHA-h, GNAH, TG2, TGC”: transglutaminase 2 (C polypeptide, protein-glutamine-gamma-glutamyltransferase) (EC:2.3.2.13)
- Calcium signaling pathway: symbol qual_Calcium_signaling_pathway; KEGG hsa04020; GO:0019722. Original Kegg Entry Calcium signaling pathway - Homo sapiens (human)
- Oxidative phosphorylation: symbol qual_Oxidative_phosphorylation; KEGG hsa00190. Original Kegg Entry Oxidative phosphorylation - Homo sapiens (human)
- APAF1: symbol qual_APAF1; KEGG hsa:317; GeneID 317; OMIM:602233; Ensembl ENSG00000120868; UniProt O14727 APAF1; hgnc HGNC:576. Original Kegg Entry Description for “APAF1, APAF-1, CED4, DKFZp781B1145”: apoptotic peptidase activating factor 1
- CASP9: symbol qual_CASP9; KEGG hsa:842; GeneID 842; OMIM:602234; Ensembl ENSG00000132906; UniProt P55211 CASP9; UniProt Q59GG2; UniProt B4E1A3 CASP9; hgnc HGNC:1511. Original Kegg Entry Description for “CASP9, APAF-3, APAF3, CASPASE-9c, ICE-LAP6, MCH6, PPP1R56”: caspase 9, apoptosis-related cysteine peptidase
- Apoptosis: symbol qual_Apoptosis; KEGG hsa04210; GO:0006915. Original Kegg Entry Apoptosis - Homo sapiens (human)
- CREB: symbol qual_CREB; KEGG hsa:10488; KEGG hsa:1385; KEGG hsa:148327; KEGG hsa:64764; KEGG hsa:84699; KEGG hsa:90993; KEGG hsa:9586; GeneID 10488. Original Kegg Entry Description for “CREB3, LUMAN, LZIP, MGC15333, MGC19782”: cAMP responsive element binding protein 3 Description for “CREB1, CREB, MGC9284”: cAMP responsive element binding protein 1 Description for “CREB3L4, AIBZIP, ATCE1, CREB3, CREB4, JAL, hJAL”: cAMP responsive element binding protein 3-like 4 Description for “CREB3L2, BBF2H7, MGC131709, MGC71006”: cAMP responsive element binding protein 3-like 2 Description for “CREB3L3, CREB-H, CREBH, MGC126553, MGC126557”: cAMP responsive element binding protein 3-like 3 Description for “CREB3L1, OASIS”: cAMP responsive element bindin
- PPARGC1A: symbol qual_PPARGC1A; KEGG hsa:10891; GeneID 10891; OMIM:604517; Ensembl ENSG00000109819; UniProt Q9UBK2 PPARGC1A; UniProt Q4W5M7 PPARGC1A; hgnc HGNC:9237. Original Kegg Entry Description for “PPARGC1A, LEM6, PGC-1(alpha), PGC-1v, PGC1, PGC1A, PPARGC1”: peroxisome proliferator-activated receptor gamma, coactivator 1 alpha
- PPARG: symbol qual_PPARG; KEGG hsa:5468; GeneID 5468; OMIM:601487; Ensembl ENSG00000132170; UniProt P37231 PPARG; UniProt D2KUA6; hgnc HGNC:9236. Original Kegg Entry Description for “PPARG, CIMT1, GLM1, NR1C3, PPARG1, PPARG2, PPARgamma”: peroxisome proliferator-activated receptor gamma
- p53 signaling pathway: symbol qual_p53_signaling_pathway; KEGG hsa04115. Original Kegg Entry p53 signaling pathway - Homo sapiens (human)
- BAX: symbol qual_BAX; KEGG hsa:581; GeneID 581; OMIM:600040; Ensembl ENSG00000087088; UniProt Q07812 BAX; hgnc HGNC:959. Original Kegg Entry Description for “BAX, BCL2L4”: BCL2-associated X protein
- BBC3: symbol qual_BBC3; KEGG hsa:27113; GeneID 27113; OMIM:605854; Ensembl ENSG00000105327; UniProt Q9BXH1 BBC3; UniProt E9PAW3; UniProt Q96PG8 BBC3; hgnc HGNC:17868. Original Kegg Entry Description for “BBC3, FLJ42994, JFY-1, JFY1, PUMA”: BCL2 binding component 3
- SP1: symbol qual_SP1; KEGG hsa:6667; GeneID 6667; OMIM:189906; Ensembl ENSG00000185591; UniProt P08047 SP1; UniProt E4Z9M7 SP1; hgnc HGNC:11205. Original Kegg Entry Description for “SP1”: Sp1 transcription factor
- Proteasome: symbol qual_Proteasome; KEGG hsa03050; GO:0000502. Original Kegg Entry Proteasome - Homo sapiens (human)
- Basal transcription factors: symbol qual_Basal_transcription_factors; KEGG hsa03022; GO:0005668; GO:0005669; GO:0005672; GO:0005673; GO:0005674; GO:0005675. Original Kegg Entry Basal transcription factors - Homo sapiens (human)
- RNA polymerase: symbol qual_RNA_polymerase; KEGG hsa03020; GO:0000428. Original Kegg Entry RNA polymerase - Homo sapiens (human)
- Glutamatergic synapse: symbol qual_Glutamatergic_synapse; KEGG hsa04724; GO:0051966. Original Kegg Entry Glutamatergic synapse - Homo sapiens (human)
- undefined: symbol qual_undefined; KEGG hsa:1211; KEGG hsa:1212; KEGG hsa:1213; KEGG hsa:8218; KEGG hsa:1173; KEGG hsa:1175; KEGG hsa:160; KEGG hsa:161. Original Kegg Entry This species is a group, consisting of 3 components: CLT AP2 HIP1

Logical rules
- HTT: 
   inputs: undefined (regulates)
- REST: 
   inputs: HTT (regulates)
- HIP1: 
   inputs: HTT (regulates)
- undefined: 
   inputs: GRIN (regulates)
- CASP3: 
   inputs: CASP8 (activates)
- GRM: 
   inputs: Glutamate (activates)
- GNAQ: 
   inputs: GRM (activates)
- PLCB: 
   inputs: GNAQ (activates)
- Ins(1,4,5)P3: 
   inputs: PLCB (activates)
- ITPR1: 
   inputs: Ins(1,4,5)P3 (activates)
- ITPR1: 
   inputs: HTT (activates)
- TGM2: 
   inputs: Ca2+ (activates)
- CASP9: 
   inputs: CYCS (activates)
- CASP9: 
   inputs: APAF1 (activates)
- CASP3: 
   inputs: CASP9 (activates)